One subsystem of Loira2012_MetabolicNetwork_Y.lipolytica (BioModels MODEL1111190000), a genome-scale metabolic model of Yarrowia lipolytica: 690 reactions and 286 genes (part 1 of 3).

- UDP-D-glucose [cytoplasm] -> (1->3)-beta-D-glucan [cell envelope] + H+ [cytoplasm] + UDP [cytoplasm]. 1,3-beta-glucan synthase, encoded by YALI0E21021g.
- (1->3)-beta-D-glucan [cell envelope] <-> (1->3)-beta-D-glucan [cytoplasm]. (1->3)-beta-D-glucan transport, no gene assigned.
- UDP-D-glucose [cytoplasm] -> (1->6)-beta-D-glucan [cell envelope] + H+ [cytoplasm] + UDP [cytoplasm]. 1,6-beta-glucan synthase, encoded by YALI0C14190g.
- (1->6)-beta-D-glucan [cell envelope] <-> (1->6)-beta-D-glucan [cytoplasm]. (1->6)-beta-D-glucan transport, no gene assigned.
- ADP [mitochondrion] + 3 H+ [cytoplasm] + phosphate [mitochondrion] -> ATP [mitochondrion] + 2 H+ [mitochondrion] + H2O [mitochondrion]. ATP synthase, encoded by NP_075432 and NP_075433 and NP_075437 and YALI0F03179g and YALI0F02893g and YALI0D22022g and YALI0D12584g and YALI0D11814g and YALI0B06831g and YALI0F04774g and YALI0B03982g and YALI0D17490g and YALI0F20306g and (YALI0E32164g or YALI0B21527g).
- ATP [cytoplasm] + H2O [cytoplasm] -> ADP [cytoplasm] + H+ [extracellular] + phosphate [cytoplasm]. ATPase, cytosolic, encoded by YALI0B22066g.
- chitin [cytoplasm] + H2O [cytoplasm] -> acetate [cytoplasm] + chitosan [cell envelope] + H+ [cytoplasm]. chitin deacetylase, encoded by YALI0F30833g.
- acetate [cytoplasm] <-> acetate [nucleus]. acetate transport, no gene assigned.
- acetate [extracellular] + H+ [extracellular] <-> acetate [cytoplasm] + H+ [cytoplasm]. acetate transport, encoded by YALI0E04312g.
- acetate [cytoplasm] <-> acetate [mitochondrion]. acetate transport, no gene assigned.
- acetate [extracellular] <-> acetate [cytoplasm]. acetate transport, encoded by YALI0C23617g.
- (S)-dihydroorotate [cytoplasm] + ubiquinone-6 [mitochondrion] -> orotate [cytoplasm] + ubiquinol-6 [mitochondrion]. dihydoorotic acid (ubiquinone-6), encoded by YALI0D18920g.
- dolichyl phosphate [cytoplasm] + GDP-alpha-D-mannose [cytoplasm] -> dolichyl D-mannosyl phosphate [endoplasmic reticulum] + GDP [cytoplasm]. dolichyl-phosphate D-mannosyltransferase, encoded by YALI0D06281g.
- 6-[6-(2-aminoethylphosphoryl)-alpha-mannosyl-(1->6)-2-(2-aminoethylphosphoryl)-alpha-mannosyl-(1->6)-alpha-2-(2-aminoethylphosphoryl)mannosyl-(1->4)-alpha-glucosaminyl]-O-acyl-1-phosphatidyl-1D-myo-inositol [endoplasmic reticulum] + protein with GPI signal [endoplasmic reticulum membrane] <-> glycan G13045 [endoplasmic reticulum]. GPI-anchor assembly, step 10, GPI-modification of newly synthesised protein, encoded by YALI0F07733g and YALI0D12749g and YALI0B20746g and YALI0A08536g and YALI0E17017g.
- 1,2-diacylglycerol 3-diphosphate [cell envelope] + H2O [cytoplasm] -> 2 H+ [cell envelope] + phosphate [cytoplasm] + phosphatidate [cell envelope]. lipid phosphate phosphatase, encoded by YALI0B14531g.
- phosphatidate [cell envelope] <-> phosphatidate [cytoplasm]. phosphatidate transport, no gene assigned.
- phosphatidate [cytoplasm] <-> phosphatidate [mitochondrion]. phosphatidate transport, no gene assigned.
- phosphatidate [endoplasmic reticulum] <-> phosphatidate [cytoplasm]. phosphatidate transport, no gene assigned.
- H+ [cytoplasm] + NADH [cytoplasm] + ubiquinone-6 [mitochondrion] -> NAD [cytoplasm] + ubiquinol-6 [mitochondrion]. NADH dehydrogenase, cytosolic/mitochondrial, encoded by YALI0F25135g.
- 2.5 H+ [mitochondrion] + NADH [mitochondrion] + ubiquinone-6 [mitochondrion] -> 1.5 H+ [cytoplasm] + NAD [mitochondrion] + ubiquinol-6 [mitochondrion]. NADH:ubiquinone oxidoreductase, encoded by YALI0F25135g.
- oxysterol [endoplasmic reticulum] + HES1 [cytoplasm] <-> HES1:oxysterol [cytoplasm]. OSH5 endoplasmic reticulum to cytoplasm, encoded by YALI0C11693g.
- palmitoyl-CoA [cytoplasm] + Ras protein with CaaX motif at C terminal, a=aliphatic residue, X=any residue [endoplasmic reticulum] <-> CoA [endoplasmic reticulum] + palmitoylated Ras protein [endoplasmic reticulum]. palmitoylation of Ras(CaaX) proteins, encoded by YALI0E02827g and YALI0D21670g.
- palmitoyl-CoA [vacuole] + VAC8 [vacuolar membrane] <-> palmitoylated YEL013W [vacuolar membrane]. palmitoylation of YEL013W, encoded by YALI0E23177g and YALI0E13992g.
- CDP-diacylglycerol [cell envelope] + myo-inositol [cell envelope] <-> 1-phosphatidyl-1D-myo-inositol [cell envelope] + CMP [cytoplasm] + 2 H+ [cell envelope]. phosphatidylinositol synthase, encoded by YALI0F20328g.
- 1-phosphatidyl-1D-myo-inositol 3-phosphate [cell envelope] + H2O [cytoplasm] <-> 1-phosphatidyl-1D-myo-inositol [cell envelope] + 2 H+ [cell envelope] + phosphate [cytoplasm]. polyphosphatidylinositol phosphatase, encoded by YALI0D06413g.
- 1-phosphatidyl-1D-myo-inositol 4-phosphate [cell envelope] + H2O [cytoplasm] <-> 1-phosphatidyl-1D-myo-inositol [cell envelope] + 2 H+ [cell envelope] + phosphate [cytoplasm]. polyphosphatidylinositol phosphatase, encoded by YALI0D06413g.
- 1-phosphatidyl-1D-myo-inositol [cell envelope] + ATP [cytoplasm] -> 1-phosphatidyl-1D-myo-inositol 4-phosphate [cell envelope] + ADP [cytoplasm]. phosphatidylinositol 4-kinase, encoded by YALI0A02453g or YALI0E28153g.
- 1-phosphatidyl-1D-myo-inositol 4,5-bisphosphate [cell envelope] + H2O [cytoplasm] <-> 1-phosphatidyl-1D-myo-inositol 4-phosphate [cell envelope] + 2 H+ [cell envelope] + phosphate [cytoplasm]. phosphatidylinositol 4,5-bisphosphate 5-phosphatase, encoded by YALI0D06413g.
- ATP [cytoplasm] + phosphatidylinositol [cell envelope] <-> 1-phosphatidyl-1D-myo-inositol 4-phosphate [cell envelope] + ADP [cytoplasm]. type II phosphatidylinositol 4-kinase, encoded by YALI0A02453g.
- 1-phosphatidyl-1D-myo-inositol 4-phosphate [cell envelope] + ATP [cytoplasm] -> 1-phosphatidyl-1D-myo-inositol 4,5-bisphosphate [cell envelope] + ADP [cytoplasm]. phosphatidylinositol-4-phosphate 5-kinase, encoded by YALI0F23573g.
- 1D-myo-inositol 4,5-bisphosphate:SLM1 [cytoplasm] + AVO1:AVO2:BIT61:LST8:TOR2:TSC11 [cell envelope] <-> 1D-myo-inositol 4,5-bisphosphate:AVO1:AVO2:BIT61:LST8:SLM1:TOR2:TSC11 [cell envelope]. PI4,5P2:YIL105C binding to TORC2 at plasma membrane, no gene assigned.
- 1D-myo-inositol 4,5-bisphosphate:SLM2 [cytoplasm] + AVO1:AVO2:BIT61:LST8:TOR2:TSC11 [cell envelope] <-> 1D-myo-inositol 4,5-bisphosphate:AVO1:AVO2:BIT61:LST8:SLM2:TOR2:TSC11 [cell envelope]. PI4,5P2:YNL047C binding to TORC2 at plasma membrane, no gene assigned.
- 1-phosphatidyl-1D-myo-inositol 3-phosphate [vacuole] + PIB1 [vacuolar membrane] <-> PIB1:phosphatidylinositol 3-phosphate [vacuole]. Pib1-Ptdins(3)P binding, encoded by YALI0D15510g.
- ATP [vacuole] + taurocholic acid [cytoplasm] + H2O [vacuole] -> ADP [vacuole] + H+ [vacuole] + phosphate [vacuole] + taurocholic acid [vacuole]. taurcholate via ABC system, encoded by YALI0E14234g.
- (R,R)-2,3-butanediol [cytoplasm] <-> (R,R)-2,3-butanediol [extracellular]. (R,R)-butanediol transport, no gene assigned.
- 1-phosphatidyl-1D-myo-inositol 4,5-bisphosphate [cytoplasm] <-> 1-phosphatidyl-1D-myo-inositol 4,5-bisphosphate [nucleus]. 1-phosphatidyl-1D-myo-inositol 4,5-bisphosphate transport, no gene assigned.
- 1-phosphatidyl-1D-myo-inositol 4-phosphate [cytoplasm] <-> 1-phosphatidyl-1D-myo-inositol 4-phosphate [nucleus]. 1-phosphatidyl-1D-myo-inositol 4-phosphate transport, no gene assigned.
- 1-phosphatidyl-1D-myo-inositol [mitochondrion] <-> 1-phosphatidyl-1D-myo-inositol [cytoplasm]. 1-phosphatidyl-1D-myo-inositol transport, no gene assigned.
- 1-phosphatidyl-1D-myo-inositol [cytoplasm] <-> 1-phosphatidyl-1D-myo-inositol [nucleus]. 1-phosphatidyl-1D-myo-inositol transport, no gene assigned.
- myo-inositol 1,3,4,5,6-pentakisphosphate [cytoplasm] <-> myo-inositol 1,3,4,5,6-pentakisphosphate [nucleus]. 1D-myo-inositol 1,3,4,5,6-pentakisphosphate diffusion, no gene assigned.
- 1D-myo-inositol 1-phosphate [cytoplasm] <-> 1D-myo-inositol 1-phosphate [Golgi]. 1D-myo-inositol 1-phosphate transport, no gene assigned.
- 7-phospho-2-dehydro-3-deoxy-D-arabino-heptonic acid [cytoplasm] <-> 7-phospho-2-dehydro-3-deoxy-D-arabino-heptonic acid [mitochondrion]. 2-dehydro-3-deoxy-D-arabino-heptonate7-phohsphate transport, no gene assigned.
- 2-dehydropantoate [cytoplasm] <-> 2-dehydropantoate [mitochondrion]. 2-dehydropantoate transport, no gene assigned.
- 2-hydroxybutyric acid [extracellular] + H+ [extracellular] <-> 2-hydroxybutyric acid [cytoplasm] + H+ [cytoplasm]. 2-hydroxybutyrate transport, no gene assigned.
- 2-isopropylmalate [cytoplasm] <-> 2-isopropylmalate [extracellular]. 2-isopropylmalate transport, no gene assigned.
- 2-isopropylmalate [cytoplasm] <-> 2-isopropylmalate [mitochondrion]. 2-isopropylmalate transport, no gene assigned.
- 2-methylbutanol [cytoplasm] <-> 2-methylbutanol [extracellular]. 2-methyl-1-butanol transport, no gene assigned.
- 2-methylbutanol [cytoplasm] <-> 2-methylbutanol [mitochondrion]. 2-methyl-1-butanol transport, no gene assigned.
- 2-methylbutanal [cytoplasm] <-> 2-methylbutanal [extracellular]. 2-methylbutanal transport, no gene assigned.
- 2-methylbutanal [cytoplasm] <-> 2-methylbutanal [mitochondrion]. 2-methylbutanal transport, no gene assigned.
- 2-methylbutyl acetate [cytoplasm] -> 2-methylbutyl acetate [extracellular]. 2-methylbutyl transport, no gene assigned.
- isobutyraldehyde [cytoplasm] <-> isobutyraldehyde [extracellular]. 2-methylpropanal transport, no gene assigned.
- isobutyraldehyde [cytoplasm] <-> isobutyraldehyde [mitochondrion]. 2-methylpropanal transport, no gene assigned.
- 2-oxobutanoate [cytoplasm] <-> 2-oxobutanoate [mitochondrion]. 2-oxobutanoate transporter, no gene assigned.
- 2-phenylethanol [extracellular] <-> 2-phenylethanol [cytoplasm]. 2-phenylethanol transport, no gene assigned.
- 2-phenylethanol [mitochondrion] <-> 2-phenylethanol [cytoplasm]. 2-phenylethanol transport, no gene assigned.
- 3-(4-hydroxyphenyl)pyruvate [cytoplasm] + H+ [cytoplasm] <-> 3-(4-hydroxyphenyl)pyruvate [mitochondrion] + H+ [mitochondrion]. 3-(4-hydroxyphenyl)pyruvate transport, no gene assigned.
- 3-(4-hydroxyphenyl)pyruvate [cytoplasm] + H+ [cytoplasm] <-> 3-(4-hydroxyphenyl)pyruvate [peroxisome] + H+ [peroxisome]. 3-(4-hydroxyphenyl)pyruvate transport, no gene assigned.
- (2S)-2-isopropyl-3-oxosuccinate(2-) [cytoplasm] <-> (2S)-2-isopropyl-3-oxosuccinate(2-) [mitochondrion]. 3-carboxy-4-methyl-2-oxopentanoate transport, no gene assigned.
- 3-hexaprenyl-4,5-dihydroxybenzoic acid [cytoplasm] <-> 3-hexaprenyl-4,5-dihydroxybenzoic acid [mitochondrion]. 3-hexaprenyl-4,5-dihydroxybenzoate transport, no gene assigned.
- 3-methyl-2-oxobutanoate [cytoplasm] <-> 3-methyl-2-oxobutanoate [mitochondrion]. 3-methyl-2-oxopentanoate transport, no gene assigned.
- (S)-3-methyl-2-oxopentanoate [extracellular] <-> (S)-3-methyl-2-oxopentanoate [cytoplasm]. 3-methyl-oxopentanoate trasport, no gene assigned.
- (S)-3-methyl-2-oxopentanoate [cytoplasm] <-> (S)-3-methyl-2-oxopentanoate [mitochondrion]. 3-methyl-2-oxopentanoate transport, no gene assigned.
- 3-methylbutanal [cytoplasm] <-> 3-methylbutanal [extracellular]. 3-methylbutanal transport, no gene assigned.
- 3-methylbutanal [cytoplasm] <-> 3-methylbutanal [mitochondrion]. 3-methylbutanal transport, no gene assigned.
- 3-hexaprenyl-4-hydroxybenzoic acid [cytoplasm] <-> 3-hexaprenyl-4-hydroxybenzoic acid [mitochondrion]. 3-octaprenyl-4-hydroxybenzoate transport, no gene assigned.
- 4-aminobenzoate [cytoplasm] <-> 4-aminobenzoate [extracellular]. 4-aminobenzoate transport, no gene assigned.
- 4-aminobenzoate [cytoplasm] <-> 4-aminobenzoate [mitochondrion]. 4-aminobenzoate transport, no gene assigned.
- gamma-aminobutyrate [extracellular] + H+ [extracellular] <-> gamma-aminobutyrate [cytoplasm] + H+ [cytoplasm]. 4-aminobutyrate transport, encoded by YALI0A07579g or YALI0E07205g or YALI0D15422g or YALI0B09537g or YALI0F01078g or YALI0D17688g or YALI0A03135g or YALI0A19558g or YALI0D00495g.
- gamma-aminobutyrate [cytoplasm] <-> gamma-aminobutyrate [mitochondrion]. 4-aminobutyrate transport, no gene assigned.
- 4-hydroxy-2-oxoglutarate(2-) [cytoplasm] <-> 4-hydroxy-2-oxoglutarate(2-) [mitochondrion]. 4-hydroxy-2-oxoglutarate transport, no gene assigned.
- 4-hydroxy-2-oxoglutarate(2-) [cytoplasm] <-> 4-hydroxy-2-oxoglutarate(2-) [peroxisome]. 4-hydroxy-2-oxoglutarate transport, no gene assigned.
- 4-hydroxybenzoate [cytoplasm] <-> 4-hydroxybenzoate [mitochondrion]. 4-hydroxybenzoate transport, no gene assigned.
- 5-aminolevulinate [extracellular] + H+ [extracellular] -> 5-aminolevulinate [cytoplasm] + H+ [cytoplasm]. 5-aminolevulinate transport, encoded by YALI0F01078g or YALI0A07579g or YALI0E07205g or YALI0D17688g or YALI0A03135g or YALI0A19558g or YALI0D00495g.
- 5-aminolevulinate [cytoplasm] <-> 5-aminolevulinate [mitochondrion]. 5-aminolevulinate transport, no gene assigned.
- 6-O-phosphono-D-glucono-1,5-lactone [cytoplasm] <-> 6-O-phosphono-D-glucono-1,5-lactone [endoplasmic reticulum]. 6-phospho-D-glucono-1,5-lactone transport, no gene assigned.
- 7,8-diaminononanoate [extracellular] + H+ [extracellular] <-> 7,8-diaminononanoate [cytoplasm] + H+ [cytoplasm]. 7,8-diaminononanoate transport, no gene assigned.
- 8-amino-7-oxononanoate [extracellular] + H+ [extracellular] <-> 8-amino-7-oxononanoate [cytoplasm] + H+ [cytoplasm]. 8-Amino-7-oxononanoate transport, encoded by YALI0F01078g or YALI0A19558g or YALI0E07205g or YALI0D17688g or YALI0A03135g or YALI0D00495g or YALI0E18139g or YALI0A07579g.
- acetaldehyde [mitochondrion] <-> acetaldehyde [cytoplasm]. acetaldehyde transport, no gene assigned.
- acetaldehyde [extracellular] <-> acetaldehyde [cytoplasm]. acetaldehyde transport, no gene assigned.
- ethyl acetate [cytoplasm] -> ethyl acetate [extracellular]. acetic ester transport, no gene assigned.
- acetyl-CoA [cytoplasm] <-> acetyl-CoA [nucleus]. acetyl-CoA transport, no gene assigned.
- O-acetylcarnitine [peroxisome] -> O-acetylcarnitine [cytoplasm]. acetylcarnitine transport, no gene assigned.
- (R)-carnitine [mitochondrion] + O-acetylcarnitine [cytoplasm] -> (R)-carnitine [cytoplasm] + O-acetylcarnitine [mitochondrion]. carnithine-acetylcarnithine carrier, encoded by YALI0C02431g.
- (R)-carnitine [cytoplasm] -> (R)-carnitine [peroxisome]. carnitine transport, no gene assigned.
- (R)-carnitine [cytoplasm] + O-acetylcarnitine [peroxisome] -> (R)-carnitine [peroxisome] + O-acetylcarnitine [cytoplasm]. carnitine-acetylcarnitine carrier, no gene assigned.
- O-acetylcarnitine [cytoplasm] -> O-acetylcarnitine [mitochondrion]. O-acetylcarnintine transport into mitochondria, no gene assigned.
- (R)-carnitine [extracellular] <-> (R)-carnitine [cytoplasm]. L-carnitine transport, encoded by YALI0C07678g.
- adenine [extracellular] + H+ [extracellular] -> adenine [cytoplasm] + H+ [cytoplasm]. adenine transport, encoded by YALI0D07392g or YALI0F30569g.
- adenine [cytoplasm] <-> adenine [mitochondrion]. adenine transport, no gene assigned.
- adenosine [extracellular] + H+ [extracellular] -> adenosine [cytoplasm] + H+ [cytoplasm]. adenosine transport, encoded by YALI0C23342g.
- ADP [cytoplasm] <-> ADP [nucleus]. ADP transport, no gene assigned.
- ADP [cytoplasm] <-> ADP [endoplasmic reticulum]. ADP transport, no gene assigned.
- ADP [cytoplasm] + ATP [mitochondrion] + H+ [cytoplasm] -> ADP [mitochondrion] + ATP [cytoplasm] + H+ [mitochondrion]. ADP/ATP transporter, encoded by YALI0D08228g or YALI0A10659g.
- ADP [peroxisome] + ATP [cytoplasm] + H+ [peroxisome] -> ADP [cytoplasm] + ATP [peroxisome] + H+ [cytoplasm]. ADP/ATP transporter, encoded by YALI0E03058g.
- ADP-ribose [cytoplasm] <-> ADP-ribose [nucleus]. ADPribose diffusion, no gene assigned.
- allantoate [extracellular] -> allantoate [cytoplasm]. allantoate uniport, encoded by YALI0C13574g or YALI0D13970g or YALI0D05819g or YALI0F16423g or YALI0C16907g.
- allantoin [extracellular] -> allantoin [cytoplasm]. allantoin uniport, encoded by YALI0D05621g.
- ammonium [cytoplasm] <-> ammonium [nucleus]. ammonia transport, no gene assigned.
- ammonium [extracellular] <-> ammonium [cytoplasm]. ammonia transport, encoded by YALI0E27203g or YALI0F12925g or YALI0C23298g or YALI0C23617g or YALI0A19228g or YALI0F16896g or YALI0A02244g or YALI0B13794g.
- AMP [cytoplasm] <-> AMP [peroxisome]. AMP transport, no gene assigned.
- AMP [nucleus] <-> AMP [cytoplasm]. AMP transport, no gene assigned.
- AMP [peroxisome] + ATP [cytoplasm] + H+ [peroxisome] -> AMP [cytoplasm] + ATP [peroxisome] + H+ [cytoplasm]. AMP/ATP transporter, encoded by YALI0E03058g.
- ATP [cytoplasm] <-> ATP [nucleus]. ATP diffusion, no gene assigned.
- ATP [cytoplasm] <-> ATP [endoplasmic reticulum]. ATP transport, no gene assigned.
- ATP [cytoplasm] <-> ATP [peroxisome]. ATP transport, no gene assigned.
- bicarbonate [cytoplasm] <-> bicarbonate [nucleus]. bicarbonate transport, no gene assigned.
- biotin [extracellular] + H+ [extracellular] -> biotin [cytoplasm] + H+ [cytoplasm]. biotin uptake, encoded by YALI0F13607g or YALI0C17281g or YALI0C17303g or YALI0E35200g.
- CDP [cytoplasm] <-> CDP [nucleus]. CDP transport, no gene assigned.
- ceramide-2' (C24) [endoplasmic reticulum] <-> ceramide-2' (C24) [Golgi]. ceramide-2' (sphinganine:n-C24:0OH) transport, no gene assigned.
- ceramide-2' (C26) [endoplasmic reticulum] <-> ceramide-2' (C26) [Golgi]. ceramide-2' (sphinganine:n-C26:0OH) transport, no gene assigned.
- ceramide-3 (C24) [endoplasmic reticulum] <-> ceramide-3 (C24) [Golgi]. ceramide-3 (Phytosphingosine:n-C24:0OH) transport, no gene assigned.
- ceramide-3 (C26) [endoplasmic reticulum] <-> ceramide-3 (C26) [Golgi]. ceramide-3 (Phytosphingosine:n-C26:0OH) transport, no gene assigned.
- choline [extracellular] + H+ [extracellular] -> choline [cytoplasm] + H+ [cytoplasm]. choline transport, encoded by YALI0A18183g.
- choline [cell envelope] <-> choline [cytoplasm]. choline transport, no gene assigned.
- citrate(3-) [extracellular] + H+ [extracellular] <-> citrate(3-) [cytoplasm] + H+ [cytoplasm]. citrate transport, no gene assigned.
- (S)-malate [mitochondrion] + citrate(3-) [cytoplasm] <-> (S)-malate [cytoplasm] + citrate(3-) [mitochondrion]. citrate transport, encoded by YALI0F26323g.
- (S)-malate [extracellular] + 2-oxoglutarate [cytoplasm] <-> (S)-malate [cytoplasm] + 2-oxoglutarate [extracellular]. alpha-ketoglutarate/malate transporter, no gene assigned.
- (S)-malate [cytoplasm] + citrate(3-) [peroxisome] <-> (S)-malate [peroxisome] + citrate(3-) [cytoplasm]. citrate/malate antiport, no gene assigned.
- (S)-malate [peroxisome] + oxaloacetate(2-) [cytoplasm] <-> (S)-malate [cytoplasm] + oxaloacetate(2-) [peroxisome]. malate/oxaloacetate shuttle, no gene assigned.
- (S)-malate [extracellular] + H+ [extracellular] <-> (S)-malate [cytoplasm] + H+ [cytoplasm]. L-malate transport, no gene assigned.
- (S)-malate [cytoplasm] + phosphate [mitochondrion] <-> (S)-malate [mitochondrion] + phosphate [cytoplasm]. malate transport, encoded by YALI0B03344g.
- citrate(3-) [cytoplasm] + phosphoenolpyruvate [mitochondrion] <-> citrate(3-) [mitochondrion] + phosphoenolpyruvate [cytoplasm]. citrate transport, encoded by YALI0F26323g.
- citrate(3-) [cytoplasm] + isocitrate(3-) [mitochondrion] <-> citrate(3-) [mitochondrion] + isocitrate(3-) [cytoplasm]. citrate transport, encoded by YALI0F26323g.
- 2-oxoglutarate [cytoplasm] + citrate(3-) [mitochondrion] <-> 2-oxoglutarate [mitochondrion] + citrate(3-) [cytoplasm]. AKG transporter, mitochonrial, encoded by YALI0B10736g.
- 2-oxoadipic acid [cytoplasm] + 2-oxoglutarate [mitochondrion] <-> 2-oxoadipic acid [mitochondrion] + 2-oxoglutarate [cytoplasm]. 2-oxoadipate and 2-oxoglutarate transport, encoded by YALI0D02629g.
- 2-oxoadipic acid [mitochondrion] -> 2-oxoadipic acid [cytoplasm]. 2-oxoadipate transport, no gene assigned.
- 2-oxoglutarate [cytoplasm] + H+ [cytoplasm] <-> 2-oxoglutarate [nucleus] + H+ [nucleus]. 2-oxoglutarate transport, no gene assigned.
- 2-oxoglutarate [extracellular] + H+ [extracellular] <-> 2-oxoglutarate [cytoplasm] + H+ [cytoplasm]. 2-oxoglutarate transport, no gene assigned.
- 2-oxoglutarate [cytoplasm] <-> 2-oxoglutarate [peroxisome]. AKG transporter, peroxisome, no gene assigned.
- citrate(3-) [cytoplasm] + isocitrate(3-) [peroxisome] <-> citrate(3-) [peroxisome] + isocitrate(3-) [cytoplasm]. citrate/isocitrate antiport, no gene assigned.
- CMP [cytoplasm] <-> CMP [mitochondrion]. CMP transport, encoded by YALI0F05500g.
- CO2 [cytoplasm] <-> CO2 [endoplasmic reticulum]. CO2 transport, no gene assigned.
- CO2 [cytoplasm] <-> CO2 [Golgi]. CO2 transport, no gene assigned.
- CO2 [cytoplasm] <-> CO2 [vacuole]. CO2 transport, no gene assigned.
- CO2 [nucleus] <-> CO2 [cytoplasm]. CO2 transport, no gene assigned.
- CO2 [cytoplasm] <-> CO2 [peroxisome]. CO2 transport, no gene assigned.
- CO2 [cytoplasm] <-> CO2 [mitochondrion]. CO2 transport, no gene assigned.
- CO2 [extracellular] <-> CO2 [cytoplasm]. CO2 transport, no gene assigned.
- CoA [cytoplasm] -> CoA [mitochondrion]. coenzyme A transport, encoded by YALI0F15433g.
- CoA [cytoplasm] <-> CoA [endoplasmic reticulum]. coenzyme A transport, no gene assigned.
- CoA [cytoplasm] <-> CoA [nucleus]. coenzyme A transport, no gene assigned.
- CTP [cytoplasm] <-> CTP [mitochondrion]. CTP transport, encoded by YALI0F05500g.
- CMP [mitochondrion] + CTP [cytoplasm] + 2 H+ [cytoplasm] -> CMP [cytoplasm] + CTP [mitochondrion] + 2 H+ [mitochondrion]. CTP/CMP antiport, encoded by YALI0F05500g.
- cytidine [extracellular] + H+ [extracellular] -> cytidine [cytoplasm] + H+ [cytoplasm]. cytidine transport, encoded by YALI0C23342g.
- cytosine [extracellular] + H+ [extracellular] -> cytosine [cytoplasm] + H+ [cytoplasm]. cytosine transport, encoded by YALI0D07392g or YALI0F30569g.
- D-arabinose [extracellular] <-> D-arabinose [cytoplasm]. D-arabinose transport, no gene assigned.
- D-erythrose 4-phosphate(2-) [cytoplasm] <-> D-erythrose 4-phosphate(2-) [mitochondrion]. D-erythrose 4-phosphate transport, no gene assigned.
- D-fructose [extracellular] + H+ [extracellular] -> D-fructose [cytoplasm] + H+ [cytoplasm]. D-fructose transport, encoded by YALI0D00132g or YALI0D01111g or YALI0D18876g or YALI0B01342g or YALI0E23287g or YALI0B00396g or YALI0A01958g or YALI0A08998g or YALI0F23903g or YALI0C16522g or YALI0C06424g or YALI0D00363g or YALI0F06776g or YALI0F19184g or YALI0E20427g or YALI0A14212g or YALI0F25553g or YALI0C04730g or YALI0F18084g or YALI0B06391g or YALI0B21230g or YALI0C08943g or YALI0B17138g.
- D-galactose [extracellular] + H+ [extracellular] -> D-galactose [cytoplasm] + H+ [cytoplasm]. D-galactose transport, encoded by YALI0D00132g or YALI0D01111g or YALI0D18876g or YALI0B01342g or YALI0E23287g or YALI0B00396g or YALI0A01958g or YALI0A08998g or YALI0F23903g or YALI0C16522g or YALI0C06424g or YALI0D00363g or YALI0F06776g or YALI0F19184g or YALI0E20427g or YALI0A14212g or YALI0F25553g or YALI0C04730g or YALI0F18084g or YALI0B06391g or YALI0B21230g or YALI0C08943g or YALI0B17138g.
- alpha-D-glucosamine 6-phosphate [extracellular] <-> alpha-D-glucosamine 6-phosphate [cytoplasm]. D-glucosamine 6-phosphate uniport, no gene assigned.
- (R)-lactate [extracellular] + H+ [extracellular] <-> (R)-lactate [cytoplasm] + H+ [cytoplasm]. D-lactate transport, encoded by YALI0C21406g or YALI0B19470g or YALI0C15488g or YALI0D24607g or YALI0E32901g or YALI0D20108g.
- (R)-lactate [cytoplasm] + 2 ferricytochrome c [mitochondrion] -> 2 ferrocytochrome c [mitochondrion] + pyruvate [cytoplasm]. (R)-lactate:ferricytochrome-c 2-oxidoreductase, encoded by YALI0D09273g and (YALI0E03212g or YALI0C06446g).
- 4 ferrocytochrome c [mitochondrion] + 2 H+ [mitochondrion] + oxygen [mitochondrion] -> 4 ferricytochrome c [mitochondrion] + 2 H+ [cytoplasm] + 2 H2O [mitochondrion]. ferrocytochrome-c:oxygen oxidoreductase, encoded by YALI0D18568g and NP_075438 and NP_075434 and YALI0F04114g and YALI0E19723g and YALI0F03201g and YALI0E10144g and YALI0E16709g and YALI0F04103g and YALI0E12628g and YALI0D09273g and YALI0F03567g.
- (S)-lactate [cytoplasm] + 2 ferricytochrome c [mitochondrion] -> 2 ferrocytochrome c [mitochondrion] + pyruvate [cytoplasm]. (S)-lactate:ferricytochrome-c 2-oxidoreductase, encoded by YALI0D09273g and YALI0E21307g.
- (R)-lactate [cytoplasm] + pyruvate [mitochondrion] <-> (R)-lactate [mitochondrion] + pyruvate [cytoplasm]. D-lactate/pyruvate antiport, no gene assigned.
- (R)-lactate [cytoplasm] + H+ [cytoplasm] <-> (R)-lactate [mitochondrion] + H+ [mitochondrion]. D-lactate transport, no gene assigned.
- H+ [cytoplasm] + pyruvate [cytoplasm] <-> H+ [mitochondrion] + pyruvate [mitochondrion]. pyruvate transport, no gene assigned.
- H+ [cytoplasm] + pyruvate [cytoplasm] <-> H+ [peroxisome] + pyruvate [peroxisome]. pyruvate transport, no gene assigned.
- 2 ferricytochrome c [mitochondrion] + 1.5 H+ [mitochondrion] + ubiquinol-6 [mitochondrion] -> 2 ferrocytochrome c [mitochondrion] + 1.5 H+ [cytoplasm] + ubiquinone-6 [mitochondrion]. ferrocytochrome-c:oxygen oxidoreductase, encoded by NP_075443 and YALI0A14806g and YALI0E34037g and YALI0A02915g and YALI0F24673g and YALI0B01540g and YALI0C12210g and YALI0F01771g and YALI0A17468g and YALI0F08613g and YALI0D09273g.
- D-mannose [extracellular] + H+ [extracellular] -> D-mannose [cytoplasm] + H+ [cytoplasm]. D-mannose transport, encoded by YALI0D00132g or YALI0D01111g or YALI0D18876g or YALI0B01342g or YALI0E23287g or YALI0B00396g or YALI0A01958g or YALI0A08998g or YALI0F23903g or YALI0C16522g or YALI0C06424g or YALI0D00363g or YALI0F06776g or YALI0F19184g or YALI0E20427g or YALI0A14212g or YALI0F25553g or YALI0C04730g or YALI0F18084g or YALI0B06391g or YALI0B21230g or YALI0C08943g or YALI0B17138g.
- D-glucitol [extracellular] <-> D-glucitol [cytoplasm]. D-sorbitol transport, no gene assigned.
- D-xylose [extracellular] <-> D-xylose [cytoplasm]. D-xylose transport, no gene assigned.
- dADP [cytoplasm] <-> dADP [nucleus]. dADP transport, no gene assigned.
- dCDP [cytoplasm] <-> dCDP [nucleus]. dCDP transport, no gene assigned.
- deamido-NAD(+) [cytoplasm] <-> deamido-NAD(+) [nucleus]. deamino-NAD+ diffusion, no gene assigned.
- 2'-deoxyadenosine [extracellular] + H+ [extracellular] -> 2'-deoxyadenosine [cytoplasm] + H+ [cytoplasm]. deoxyadenosine transport, no gene assigned.
- deoxycytidine [extracellular] + H+ [extracellular] -> deoxycytidine [cytoplasm] + H+ [cytoplasm]. deoxycytidine transport, no gene assigned.
- 2'-deoxyguanosine [extracellular] + H+ [extracellular] -> 2'-deoxyguanosine [cytoplasm] + H+ [cytoplasm]. deoxyguanosine transport, no gene assigned.
- 2'-deoxyinosine [extracellular] + H+ [extracellular] -> 2'-deoxyinosine [cytoplasm] + H+ [cytoplasm]. deoxyinosine transport, no gene assigned.
- 2'-deoxyuridine [extracellular] + H+ [extracellular] -> 2'-deoxyuridine [cytoplasm] + H+ [cytoplasm]. deoxyuridine transport, no gene assigned.
- dGDP [cytoplasm] <-> dGDP [nucleus]. dGDP transport, no gene assigned.
- 7,8-dihydroneopterin [cytoplasm] <-> 7,8-dihydroneopterin [mitochondrion]. dhnpt transport, no gene assigned.
- diglyceride [cytoplasm] <-> diglyceride [nucleus]. diglyceride transport, no gene assigned.
- dihydrofolic acid [cytoplasm] <-> dihydrofolic acid [mitochondrion]. dihydrofolate transport, no gene assigned.
- 7,8-dihydropteroate [cytoplasm] <-> 7,8-dihydropteroate [mitochondrion]. dihydropteroate transport, no gene assigned.
- dihydroxyacetone phosphate [mitochondrion] -> dihydroxyacetone phosphate [cytoplasm]. dihydroxyacetone phosphate transport, no gene assigned.
- pyrophosphate [cytoplasm] <-> pyrophosphate [peroxisome]. diphosphate transport, no gene assigned.
- phosphatidylethanolamine [cytoplasm] <-> phosphatidylethanolamine [cell envelope]. DNF1 flippase, encoded by YALI0C00495g.
- 2 fatty acid [cell envelope] + glycerophosphatidylethanolamine [cell envelope] <-> phosphatidylethanolamine [cell envelope] + 2 H2O [cytoplasm]. phospholipase B, encoded by YALI0E16060g.
- phosphatidylcholine [Golgi] <-> phosphatidylcholine [cytoplasm]. DNF3 flippase, encoded by YALI0E04169g.
- phosphatidylcholine [cytoplasm] <-> phosphatidylcholine [cell envelope]. DNF1 flippase, encoded by YALI0C00495g.
- 2 fatty acid [cell envelope] + H+ [cell envelope] + sn-glycero-3-phosphocholine [cell envelope] <-> phosphatidylcholine [cell envelope] + 2 H2O [cytoplasm]. phospholipase B, encoded by YALI0E16060g.
- phosphatidylcholine [cell envelope] + H2O [cytoplasm] -> choline [cell envelope] + phosphatidate [cell envelope]. phospholipase D, encoded by YALI0E18898g.
- phosphatidylcholine [mitochondrion] <-> phosphatidylcholine [cytoplasm]. phosphatidylcholine transport, no gene assigned.

Subsystem: Transport reactions